EC 1.5.1.8: saccharopine dehydrogenase (NADP+, L-lysine-forming) (BRENDA) (part 2 of 2)
Reaction: N6-(L-1,3-dicarboxypropyl)-L-lysine + NADP+ + H2O = L-lysine + 2-oxoglutarate + NADPH + H+

Kemper, E.L.; Cord-Neto, G.; Capella, A.N.; Goncalves-Butruile, M.; Azevedo, R.; Arruda, P. Structure and regulation of the bifunctional enzyme lysine-oxoglutarate reductase-saccharopine dehydrogenase in maize (1998), Eur. J. Biochem., 253, 720-729.
Organisms: Nicotiana tabacum, Saccharomyces cerevisiae, Zea mays
Protein: hybrid F-352 [Zea mays]
Natural substrates and products: L-lysine + 2-oxoglutarate + NADPH -> N6-(L-1,3-dicarboxypropyl)-L-lysine + NADP+ + H2O (biosynthetic pathway of lysine in yeast and fungi) [Saccharomyces cerevisiae]; L-lysine + 2-oxoglutarate + NADPH -> N6-(L-1,3-dicarboxypropyl)-L-lysine + NADP+ + H2O (activity of native enzyme is inhibited after modulation, enzyme undergoes a conformational alteration to expose the catalytic domain for substrate binding, Ca2+ may be the most important physiological modulator of enzyme activity, it possibly activates through the derepression of an inhibitory domain in vivo) [Zea mays]; L-lysine + 2-oxoglutarate + NADPH -> N6-(L-1,3-dicarboxypropyl)-L-lysine + NADP+ + H2O (increase in free lysine concentration in cells decrease enzyme activity through repression of lys1 gene, precursor alpha-aminoadipic-delta-semialdehyde modulates a transcriptional factor that controls transcription of lys1 gene) [Saccharomyces cerevisiae]; L-lysine + 2-oxoglutarate + NADPH -> N6-(L-1,3-dicarboxypropyl)-L-lysine + NADP+ + H2O (lysine catabolism) [Zea mays]; L-lysine + 2-oxoglutarate + NADPH -> N6-(L-1,3-dicarboxypropyl)-L-lysine + NADP+ + H2O (enzyme activity is modulated in vivo by a lysine-dependent intracellular signaling cascade, mediated by Ca2+ and protein phosphorylation/dephosphorylation) [Nicotiana tabacum]
Substrates and products: L-lysine + 2-oxoglutarate + NADPH -> N6-(L-1,3-dicarboxypropyl)-L-lysine + NADP+ + H2O (product: N6-(L-1,3-dicarboxypropyl)-L-lysine is identical with saccharopine) [Saccharomyces cerevisiae]; L-lysine + 2-oxoglutarate + NADPH -> N6-(L-1,3-dicarboxypropyl)-L-lysine + NADP+ + H2O (enzyme catalyzes lysine degradation to saccharopine; product: N6-(L-1,3-dicarboxypropyl)-L-lysine is identical with saccharopine) [Zea mays, Nicotiana tabacum]; bifunctional enzyme with lysine-oxoglutarate reductase EC 1.5.1.8 and saccharopine dehydrogenase EC 1.5.1.9 activities [Zea mays]
Cofactors: NADPH [Zea mays, Nicotiana tabacum]
Metals and ions: Ca2+ (activates separated lysine-oxoglutarate reductase domain and this domain in bifunctional protein, Ca2+ may be the most important physiological modulator of enzyme activity, it possibly activates through the derepression of an inhibitory domain in vivo) [Zea mays]; Mg2+ (activates at millimolar concentrations) [Zea mays]; Salt (e.g. NaCl or KCl, high salt concentrations activate bifunctional enzyme, but not separated lysine-oxoglutarate reductase domain, 15fold increase of enzyme activity when salt concentration is increased from 0 to 200 mM, effect is due to decreased water activity which could induce conformational modification in LOR domain of enzyme or activation may result from stabilizing effect of the dimeric form of enzyme) [Zea mays]
Activators (+): L-lysine (excess lysine is a major stimulator of enzyme activity) [Nicotiana tabacum]; organic solvent (activates) [Zea mays]; organic solvent (e.g. poly(ethylene glycol) 8000 and ethyleneglycol increase enzyme activity, but lower increase than by 200 mM Tris/HCl buffer) [Zea mays]; Tris/HCl (enzyme activity increases 6fold when the concentration of Tris/HCl is increased from 25 to 200 mM, effect is due to decreased water activity which could induce conformational modification in LOR domain of enzyme) [Zea mays]
Inhibitors (-): Calmidazolium (0.04 mM, almost complete inhibition of Ca2+-dependent enhancement of enzyme activity, calmodulin antagonist) [Zea mays]; EGTA (1.6 mM, 70% loss of activity in crude extract, activity can be restored by addition of 1.6 mM CaCl2) [Zea mays]; lysine-oxoglutarate reductase shows time-dependent and protease-concentration-dependent inactivation by proteolysis followed by reactivation, saccharopine dehydrogenase-containing polypeptides obtained by prolonged digestion inhibit the activity of lysine-oxoglutarate reductase-containing polypeptides [Zea mays]; N-(6-Aminohexyl)-5-chloro-1-naphthalenesulfonamide (1.5 mM, almost complete inhibition of Ca2+-dependent enhancement of enzyme activity, calmodulin antagonist) [Zea mays]
Specific activity: 1.273 µmol/min/mg [Zea mays]
Source tissue: endosperm (during development) [Zea mays]; seed (developing) [Zea mays, Nicotiana tabacum]
Variants: in endosperm of opaque-2 mutant level of enzyme activity is reduced 2-3fold compared to normal endosperm [Zea mays]
Subunits: homodimer (2 * 125000, bifunctional enzyme with lysine-oxoglutarate reductase EC 1.5.1.8 and saccharopine dehydrogenase EC 1.5.1.9 activities, digestion with elastase separates the functional domains into a 65 kDa polypeptide with LOR activity and a 57 kDa polypeptide with SDH activity, SDS-PAGE) [Zea mays]
Molecular weight: 125000 Da (2 * 125000, bifunctional enzyme with lysine-oxoglutarate reductase EC 1.5.1.8 and saccharopine dehydrogenase EC 1.5.1.9 activities, digestion with elastase separates the functional domains into a 65 kDa polypeptide with LOR activity and a 57 kDa polypeptide with SDH activity, SDS-PAGE) [Zea mays]; 260000 Da (bifunctional enzyme with lysine-oxoglutarate reductase EC 1.5.1.8 and saccharopine dehydrogenase EC 1.5.1.9 activities, but domains are functionally independent of each other) [Zea mays]
Temperature optimum: 30 °C (assay at) [Zea mays]
Stability: stabilization of holoenzyme by high salt concentrations, e.g. KCl [Zea mays]
Purification: partial purification of bifunctional enzyme with lysine-oxoglutarate reductase EC 1.5.1.8 and saccharopine dehydrogenase EC 1.5.1.9 activities [Zea mays]

Gaziola, S.A.; Teixeira, C.M.; Lugli, J.; Sodek, L.; Azevedo, R.A. The enzymology of lysine catabolism in rice seeds. Isolation, characterization, and regulatory properties of a lysine 2-oxoglutarate reductase/saccharopine dehydrogenase bifunctional polypeptide (1997), Eur. J. Biochem., 247, 364-371.
Organisms: Oryza sativa, Oryza sativa IAC 165
Protein: IAC 165 [Oryza sativa, Oryza sativa IAC 165]
Reaction and mechanism: N6-(L-1,3-dicarboxypropyl)-L-lysine + NADP+ + H2O = L-lysine + 2-oxoglutarate + NADPH + H+ (ordered sequence mechanism, where 2-oxoglutarate is first substrate and saccharopine is last product) [Oryza sativa]
Natural substrates and products: L-lysine + 2-oxoglutarate + NADPH -> N6-(L-1,3-dicarboxypropyl)-L-lysine + NADP+ + H2O (regulation of lysine catabolism may be essential for lysine accumulation in rice plants) [Oryza sativa, Oryza sativa IAC 165]; L-lysine + 2-oxoglutarate + NADPH -> N6-(L-1,3-dicarboxypropyl)-L-lysine + NADP+ + H2O (lysine catabolism) [Oryza sativa, Oryza sativa IAC 165]
Substrates and products: L-lysine + 2-oxoglutarate + NADPH -> N6-(L-1,3-dicarboxypropyl)-L-lysine + NADP+ + H2O (enzyme catalyzes lysine degradation to saccharopine; product: N6-(L-1,3-dicarboxypropyl)-L-lysine is identical with saccharopine) [Oryza sativa, Oryza sativa IAC 165]; bifunctional enzyme with lysine-oxoglutarate reductase EC 1.5.1.8 and saccharopine dehydrogenase EC 1.5.1.9 activities [Oryza sativa, Oryza sativa IAC 165]
Cofactors: NADPH [Oryza sativa]
Inhibitors (-): saccharopine (product inhibition, competitive with 2-oxoglutarate, noncompetitive with L-lysine) [Oryza sativa]
Ki: 2 mM for saccharopine [Oryza sativa]
KM: 0.032 mM for NADPH [Oryza sativa]; 0.79 mM for 2-oxoglutarate [Oryza sativa]; 4.48 mM for L-lysine [Oryza sativa]
Source tissue: seed (developing) [Oryza sativa]
Subunits: 369 kDa band may represent a dimeric or tetrameric molecule, multimeric form results from the association of the 202 kDa LOR/SDH band [Oryza sativa]
Molecular weight: 202000 Da (non-denaturing PAGE, bifunctional protein containing lysine-oxoglutarate reductase EC 1.5.1.8 and saccharopine dehydrogenase EC 1.5.1.9 activities, one band represents the holoenzyme and shows higher enzyme activities compared to a second band of 396 kDa with much lower enzyme activities indicating a multimeric structure) [Oryza sativa]; 203000 Da (gel filtration, bifunctional protein containing lysine-oxoglutarate reductase EC 1.5.1.8 and saccharopine dehydrogenase EC 1.5.1.9 activities) [Oryza sativa]
Temperature optimum: 30 °C (assay at) [Oryza sativa]
Stability: presence of 5% w/v insoluble polyvinylpyrrolidone and 10% v/v glycerol in extraction buffer and glycerol in running buffers is crucial to maintain enzyme activity [Oryza sativa]
Purification: 38fold purification [Oryza sativa]; partial purification of a single bifunctional protein with lysine-2-oxoglutarate reductase EC 1.5.1.8 and saccharopine dehydrogenase EC 1.5.1.9 activities [Oryza sativa]

Miron, D.; Ben-Yaacov, S.; Karchi, H.; Galili, G. In vitro dephosphorylation inhibits the activity of soybean lysine-ketoglutarate reductase in a lysine-regulated manner (1997), Plant J., 12, 1453-1458.
Organisms: Glycine max, Nicotiana tabacum
Protein: cv. Samsun [Glycine max]
Natural substrates and products: L-lysine + 2-oxoglutarate + NADPH -> N6-(L-1,3-dicarboxypropyl)-L-lysine + NADP+ + H2O (enzyme activity is stimulated in vivo upon treatment with protein phosphatase inhibitor) [Nicotiana tabacum]; L-lysine + 2-oxoglutarate + NADPH -> N6-(L-1,3-dicarboxypropyl)-L-lysine + NADP+ + H2O (enzyme activity is modulated in vivo by a lysine-dependent intracellular signaling cascade, mediated by Ca2+ and protein phosphorylation/dephosphorylation) [Nicotiana tabacum, Glycine max]; L-lysine + 2-oxoglutarate + NADPH -> N6-(L-1,3-dicarboxypropyl)-L-lysine + NADP+ + H2O (first and major regulatory step in lysine catabolism, lysine may auto-regulate its own catabolism in vivo, plant seeds: active enzyme is a phosphoprotein, its activity is modulated by opposing actions of protein kinases and phosphatases) [Glycine max]
Substrates and products: L-lysine + 2-oxoglutarate + NADPH -> N6-(L-1,3-dicarboxypropyl)-L-lysine + NADP+ + H2O (enzyme catalyzes lysine degradation to saccharopine; product: N6-(L-1,3-dicarboxypropyl)-L-lysine is identical with saccharopine) [Nicotiana tabacum, Glycine max]; bifunctional enzyme with lysine-oxoglutarate reductase EC 1.5.1.8 and saccharopine dehydrogenase EC 1.5.1.9 activities [Glycine max]
Cofactors: NADPH [Nicotiana tabacum, Glycine max]
Activators (+): L-lysine (excess lysine is a major stimulator of enzyme activity) [Nicotiana tabacum]; L-lysine (excess cellular lysine may stimulate activity) [Glycine max]
Inhibitors (-): Alkaline phosphatase (dephosphorylation with alkaline phosphatase significantly inhibits enzyme activity in presence of lysine, inhibitory effect is dramatically stimulated by lysine binding to LKR, which alters the conformation exposing phosphate residues to the surface) [Glycine max]
Specific activity: 3.261 µmol/min/mg [Glycine max]
Source tissue: seed (developing) [Nicotiana tabacum, Glycine max]
Post-translational modification: phosphoprotein (active bifunctional enzyme is a phosphoprotein, phosphorylation is essential for LKR activity, but not for SDH activity, incubation with casein kinase II results in a significant phosphorylation of the bifunctional enzyme) [Glycine max]
Temperature optimum: 30 °C (assay at) [Glycine max]
Purification: 1630.5fold purification of a bifunctional protein containing lysine-ketoglutarate reductase EC 1.5.1.8 and saccharopine dehydrogenase EC 1.5.1.9 activities [Glycine max]

Epelbaum, S.; McDevitt, R.; Falco, S.C. Lysine-ketoglutarate reductase and saccharopine dehydrogenase from Arabidopsis thaliana: Nucleotide sequence and characterization (1997), Plant Mol. Biol., 35, 735-748.
Organisms: Arabidopsis thaliana, Nicotiana tabacum
Protein: ecotype Landsberg erecta and Columbia [Arabidopsis thaliana]
Natural substrates and products: L-lysine + 2-oxoglutarate + NADPH -> N6-(L-1,3-dicarboxypropyl)-L-lysine + NADP+ + H2O [Arabidopsis thaliana]; L-lysine + 2-oxoglutarate + NADPH -> N6-(L-1,3-dicarboxypropyl)-L-lysine + NADP+ + H2O (enzyme activity is modulated in vivo by a lysine-dependent intracellular signaling cascade, mediated by Ca2+ and protein phosphorylation/dephosphorylation) [Nicotiana tabacum]
Substrates and products: L-lysine + 2-oxoglutarate + NADPH -> N6-(L-1,3-dicarboxypropyl)-L-lysine + NADP+ + H2O (enzyme catalyzes lysine degradation to saccharopine; product: N6-(L-1,3-dicarboxypropyl)-L-lysine is identical with saccharopine) [Nicotiana tabacum, Arabidopsis thaliana]; bifunctional enzyme with lysine-oxoglutarate reductase EC 1.5.1.8 and saccharopine dehydrogenase EC 1.5.1.9 activities [Arabidopsis thaliana]
Cofactors: NADPH [Nicotiana tabacum, Arabidopsis thaliana]
Localisation: cytosol (lack of targeting sequence in LKR-SDH gene implies localization in cytosol) [Arabidopsis thaliana]
Subunits: x * 117000, bifunctional protein with lysine-ketoglutarate reductase EC 1.5.1.8 and saccharopine dehydrogenase EC 1.5.1.9 activities, calculated from cDNA sequence [Arabidopsis thaliana]
Molecular weight: 117000 Da (x * 117000, bifunctional protein with lysine-ketoglutarate reductase EC 1.5.1.8 and saccharopine dehydrogenase EC 1.5.1.9 activities, calculated from cDNA sequence) [Arabidopsis thaliana]
Temperature optimum: 30 °C (assay at) [Arabidopsis thaliana]
Cloning: isolation and cloning of the cDNA and single copy gene encoding bifunctional enzyme with lysine-ketoglutarate reductase EC 1.5.1.8 and saccharopine dehydrogenase EC 1.5.1.9, no expression in Escherichia coli, gene product with amino domain corresponding to LKR and carboxy domain corresponding to SDH [Arabidopsis thaliana]

Moulin, M.; Deleu, C.; Larher, F. L-Lysine catabolism is osmo-regulated at the level of lysine-ketoglutarate reductase and saccharopine dehydrogenase in rapeseed leaf discs (2000), Plant Physiol. Biochem., 38, 577-585.
Organisms: Brassica napus
Protein: var. oleifera cv. Samourai
Natural substrates and products: L-lysine + 2-oxoglutarate + NADPH -> N6-(L-1,3-dicarboxypropyl)-L-lysine + NADP+ + H2O (lysine catabolism); L-lysine + 2-oxoglutarate + NADPH -> N6-(L-1,3-dicarboxypropyl)-L-lysine + NADP+ + H2O (L-lysine catabolism is reversibly osmo-regulated at the level of LKR/SDH bifunctional enzyme)
Substrates and products: L-lysine + 2-oxoglutarate + NADPH -> N6-(L-1,3-dicarboxypropyl)-L-lysine + NADP+ + H2O (enzyme catalyzes lysine degradation to saccharopine; product: N6-(L-1,3-dicarboxypropyl)-L-lysine is identical with saccharopine)
Cofactors: NADH can not replace NADPH; NADPH
Activators (+): abscisic acid (0.05 mM, incubation for 12 h, significantly increased activity); activity is enhanced with decreasing osmotic potential and LKR/SDH gene is upregulated by osmotic stress; polyethylene glycol 6000 (enzyme activity increases in response to an upshock osmotic stress caused by polyethylene glycol 6000 solutions of decreasing osmotic potential with values ranging from -0.1 to -3 MPa)
Source tissue: leaf
Temperature optimum: 30 °C (assay at)
Cloning: isolation of the cDNA and gene encoding bifunctional enzyme with lysine-ketoglutarate reductase EC 1.5.1.8 and saccharopine dehydrogenase EC 1.5.1.9 activities

Miron, D.; Ben-Yaacov, S.; Reches, D.; Schupper, A.; Galili, G. Purification and characterization of bifunctional lysine-ketoglutarate reductase/saccharopine dehydrogenase from developing soybean seeds (2000), Plant Physiol., 123, 655-663.
Organisms: Glycine max, Oryza sativa, Zea mays
Natural substrates and products: L-lysine + 2-oxoglutarate + NADPH -> N6-(L-1,3-dicarboxypropyl)-L-lysine + NADP+ + H2O [Zea mays, Oryza sativa]; L-lysine + 2-oxoglutarate + NADPH -> N6-(L-1,3-dicarboxypropyl)-L-lysine + NADP+ + H2O (first and possibly a rate-limiting step in lysine catabolism) [Glycine max]; L-lysine + 2-oxoglutarate + NADPH -> N6-(L-1,3-dicarboxypropyl)-L-lysine + NADP+ + H2O (enzyme activity is modulated in vivo by a lysine-dependent intracellular signaling cascade, mediated by Ca2+ and protein phosphorylation/dephosphorylation) [Glycine max]
Substrates and products: L-lysine + 2-oxoglutarate + NADPH -> N6-(L-1,3-dicarboxypropyl)-L-lysine + NADP+ + H2O (enzyme catalyzes lysine degradation to saccharopine; product: N6-(L-1,3-dicarboxypropyl)-L-lysine is identical with saccharopine) [Zea mays, Glycine max, Oryza sativa]; bifunctional enzyme with lysine-oxoglutarate reductase EC 1.5.1.8 and saccharopine dehydrogenase EC 1.5.1.9 activities [Zea mays, Glycine max, Oryza sativa]
Cofactors: NADPH [Zea mays, Glycine max, Oryza sativa]
Inhibitors (-): Alkaline phosphatase (reduces LKR activity) [Glycine max]
KM: 3.7 mM for 2-oxoglutarate [Glycine max]; 13.7 mM for L-lysine [Glycine max]
Specific activity: 3.261 µmol/min/mg [Glycine max]
Source tissue: seed (developing) [Zea mays, Glycine max, Oryza sativa]
Variants: high-Lys opaque-2 mutant has significantly reduced LKR activity [Zea mays]
Subunits: homodimer [Zea mays, Oryza sativa]; homodimer (2 * 123000, bifunctional protein with lysine-ketoglutarate reductase EC 1.5.1.8 and saccharopine dehydrogenase EC 1.5.1.9 activities, additional 100 kDa band is a proteolytic cleavage product, SDS-PAGE) [Glycine max]
Molecular weight: 123000 Da (2 * 123000, bifunctional protein with lysine-ketoglutarate reductase EC 1.5.1.8 and saccharopine dehydrogenase EC 1.5.1.9 activities, additional 100 kDa band is a proteolytic cleavage product, SDS-PAGE) [Glycine max]; 256000 Da (gel filtration, bifunctional protein with lysine-ketoglutarate reductase EC 1.5.1.8 and saccharopine dehydrogenase EC 1.5.1.9 activities) [Glycine max]
pH optimum: 7.2 [Glycine max]
Temperature optimum: 30 °C (assay at) [Zea mays, Glycine max, Oryza sativa]
Purification: 1630.5fold purification of a bifunctional protein containing lysine-ketoglutarate reductase EC 1.5.1.8 and saccharopine dehydrogenase EC 1.5.1.9 activities [Glycine max]

Tang, G.; Miron, D.; Zhu-Shimoni, J.X.; Galili, G. Regulation of lysine catabolism through lysine-ketoglutarate reductase and saccharopine dehydrogenase in Arabidopsis (1997), Plant Cell, 9, 1305-1316.
Organisms: Arabidopsis thaliana, Saccharomyces cerevisiae
Protein: var. C24; ecotype Landsberg erecta and Columbia [Arabidopsis thaliana]
Natural substrates and products: L-lysine + 2-oxoglutarate + NADPH -> N6-(L-1,3-dicarboxypropyl)-L-lysine + NADP+ + H2O (plays essential role in lysine biosynthesis, LKR and SDH are separate polypeptides) [Saccharomyces cerevisiae]; L-lysine + 2-oxoglutarate + NADPH -> N6-(L-1,3-dicarboxypropyl)-L-lysine + NADP+ + H2O (first enzyme in lysine catabolism) [Arabidopsis thaliana]; L-lysine + 2-oxoglutarate + NADPH -> N6-(L-1,3-dicarboxypropyl)-L-lysine + NADP+ + H2O (lysine catabolism) [Arabidopsis thaliana]
Substrates and products: L-lysine + 2-oxoglutarate + NADPH -> N6-(L-1,3-dicarboxypropyl)-L-lysine + NADP+ + H2O (product: N6-(L-1,3-dicarboxypropyl)-L-lysine is identical with saccharopine) [Saccharomyces cerevisiae]; L-lysine + 2-oxoglutarate + NADPH -> N6-(L-1,3-dicarboxypropyl)-L-lysine + NADP+ + H2O (enzyme catalyzes lysine degradation to saccharopine; product: N6-(L-1,3-dicarboxypropyl)-L-lysine is identical with saccharopine) [Arabidopsis thaliana]; bifunctional enzyme with lysine-oxoglutarate reductase EC 1.5.1.8 and saccharopine dehydrogenase EC 1.5.1.9 activities [Arabidopsis thaliana]
Cofactors: NADPH [Arabidopsis thaliana]
Source tissue: embryo [Arabidopsis thaliana]; endosperm (outer layers) [Arabidopsis thaliana]; flower (LKR mRNA is highly abundant in ovules and vascular tissue of anther filaments) [Arabidopsis thaliana]; not in pollen grains [Arabidopsis thaliana]
Post-translational modification: enzyme may be activated by post-translational modification [Arabidopsis thaliana]
Subunits: x * 117000, bifunctional protein with lysine-ketoglutarate reductase EC 1.5.1.8 and saccharopine dehydrogenase EC 1.5.1.9 activities, calculated from cDNA sequence [Arabidopsis thaliana]
Molecular weight: 117000 Da (x * 117000, bifunctional protein with lysine-ketoglutarate reductase EC 1.5.1.8 and saccharopine dehydrogenase EC 1.5.1.9 activities, calculated from cDNA sequence) [Arabidopsis thaliana]
Cloning: cloning of cDNA encoding the bifunctional protein with lysine 2-oxoglutarate reductase EC 1.5.1.8 and saccharopine dehydrogenase EC 1.5.1.9 activities, expression of the single gene is subject to spatial and developmental controls, expression in Escherichia coli produces no active LKR, perhaps because of a missing post-translational modification in prokaryotes, expression in Saccharomyces cerevisiae mutant lys1 [Arabidopsis thaliana]

Cunha Lima, S.T.; Azevedo, R.A.; Santoro, L.G.; Gaziola, S.A.; Lea, P.J. Isolation of the bifunctional enzyme lysine 2-oxoglutarate reductase-saccharopine dehydrogenase from Phaseolus vulgaris (2003), Amino Acids, 24, 179-186.
Organisms: Phaseolus vulgaris
Substrates and products: L-Lys + 2-oxoglutarate + NADPH -> N6-(L-1,3-dicarboxypropyl)-L-lysine + NADP+ + H2O
Cofactors: NADPH
Specific activity: 4.98 µmol/min/mg (lysine 2-oxoglutarate reductase activity)
Source tissue: cotyledon; hypocotyl; leaf; pod; root
Molecular weight: 190000 Da (bifunctional enzyme lysine 2-oxoglutarate reductase-saccharopine dehydrogenase, gel filtration)
Stability: lysine 2-oxoglutarate reductase activity is very unstable during purification, following ion-exchange chromatography
Names used: LOR-SDH; lysine 2-oxoglutarate reductase-saccharopine dehydrogenase (bifunctional enzyme)

Azevedo, R.A.; Damerval, C.; Landry, J.; Lea, P.J.; Bellato, C.M.; Meinhardt, L.W.; Le Guilloux, M.; Delhaye, S.; Toro, A.A.; Gaziola, S.A.; Berdejo, B.D.A. Regulation of maize lysine metabolism and endosperm protein synthesis by opaque and floury mutations (2003), Eur. J. Biochem., 270, 4898-4908.
Organisms: Zea mays
Protein: Oh43o2 mutant enzyme exhibits a 6fold reduction of enzyme activity, Oh43fl2 mutant exhibits a 7.1fold reduction of enzyme activity, Oh43fl2 exhibits a reduction of 40% compared to wild-type enzyme
Natural substrates and products: L-lysine + 2-oxoglutarate + NADPH -> N6-(L-1,3-dicarboxypropyl)-L-lysine + NADP+ + H2O (the enzyme is involved in lysine degradation)
Substrates and products: L-lysine + 2-oxoglutarate + NADPH -> N6-(L-1,3-dicarboxypropyl)-L-lysine + NADP+ + H2O
Cofactors: NADPH
Source tissue: endosperm
Names used: LOR; lysine 2-oxoglutarate reductase

Fornazier, R.F.; Gaziola, S.A.; Helm, C.V.; Lea, P.J.; Azevedo, R.A. Isolation and characterization of enzymes involved in lysine catabolism from sorghum seeds (2005), J. Agric. Food Chem., 53, 1791-1798.
Organisms: Sorghum bicolor, Sorghum bicolor Moench
Protein: Moench [Sorghum bicolor, Sorghum bicolor Moench]
Substrates and products: L-Lys + 2-oxoglutarate + NADPH -> N6-(L-1,3-dicarboxypropyl)-L-lysine + NADP+ + H2O [Sorghum bicolor, Sorghum bicolor Moench]
Cofactors: NADPH [Sorghum bicolor]
Specific activity: 21.34 µmol/min/mg [Sorghum bicolor]
Source tissue: endosperm [Sorghum bicolor]; seed (only immature) [Sorghum bicolor]
pH optimum: 7.5 [Sorghum bicolor]
pH range: 6.5-9.5 (pH 6.5: about 60% of maximal activity, pH 9.5: about 60% of maximal activity) [Sorghum bicolor]
Stability: very unstable during the isolation and purification procedure [Sorghum bicolor]
Purification: partial [Sorghum bicolor]
Names used: LOR [Sorghum bicolor]

Manangi, M.K.; Hoewing, S.F.A.; Engels, J.G.; Higgins, A.D.; Killefer, J.; Wilson, M.E.; Blemings, K.P. Lysine aLPHA-ketoglutarate reductase and lysine oxidation are distributed in the extrahepatic tissues of chickens (2005), J. Nutr., 135, 81-85.
Organisms: Gallus gallus
Source tissue: brain; heart; intestine; kidney; liver; lung; muscle (breast); pancreas; spleen
Names used: LKR; lysine alpha-ketoglutarate reductase

Stepansky, A.; Galili, G. Synthesis of the Arabidopsis bifunctional lysine-ketoglutarate reductase/saccharopine dehydrogenase enzyme of lysine catabolism is concertedly regulated by metabolic and stress-associated signals (2003), Plant Physiol., 133, 1407-1415.
Organisms: Arabidopsis sp.
Protein: ecotype C-24
Natural substrates and products: L-lysine + 2-oxoglutarate + NADPH -> N6-(L-1,3-dicarboxypropyl)-L-lysine + NADP+ + H2O (the bifunctional reductase/saccharopine dehydrogenase contains the first two enzyme of lysine catabolism, is concertedly regulated by metabolic and stress-associated signals. The level of the bifunctional enzyme is strongly enhanced by abscisic acid, jasmonate, and sugar starvation, whereas excess sugars and nitrogen starvation reduce its level)
Substrates and products: L-lysine + 2-oxoglutarate + NADPH -> N6-(L-1,3-dicarboxypropyl)-L-lysine + NADP+ + H2O
Cofactors: NADPH
Names used: LKR/SDH; lysine-ketoglutarate reductase/saccharopine dehydrogenase (bifunctional)

Battur, B.; Boldbaatar, D.; Umemiya-Shirafuji, R.; Liao, M.; Battsetseg, B.; Taylor, D.; Baymbaa, B.; Fujisaki, K. LKR/SDH plays important roles throughout the tick life cycle including a long starvation period (2009), PLoS ONE, 4, e7136.
Organisms: Haemaphysalis longicornis
Protein: bifunctional lysine-ketoglutarate reductase/saccharopine dehydrogenase, EC 1.5.8 and EC 1.5.9
Function: physiological function (gene silencing by RNAi indicates that the tick LKR/SDH plays an integral role in the osmotic regulation of water balance and development of eggs in ovary of engorged females)
Source tissue: expression in all developmental stages, including a long period of starvation after detachment from the host. The mRNA transcripts are more abundant in unfed and starved ticks than in fed and engorged ticks
Names used: lysine-ketoglutarate reductase/saccharopine dehydrogenase

Umair, S.; Bland, R.J.; Simpson, H.V. Lysine catabolism in Haemonchus contortus and Teladorsagia circumcincta (2012), Exp. Parasitol., 131, 101-106.
Organisms: Haemonchus contortus, Teladorsagia circumcincta
Natural substrates and products: L-lysine + 2-oxoglutarate + NADH + H+ -> N6-(L-1,3-dicarboxypropyl)-L-lysine + NAD+ + H2O [Haemonchus contortus, Teladorsagia circumcincta]; L-lysine + 2-oxoglutarate + NADPH + H+ -> N6-(L-1,3-dicarboxypropyl)-L-lysine + NADP+ + H2O [Haemonchus contortus, Teladorsagia circumcincta]
Cofactors: NAD+ (dual co-factor enzyme, not specific for either NAD+ or NADP+) [Haemonchus contortus, Teladorsagia circumcincta]; NADP+ (dual co-factor enzyme, not specific for either NAD+ or NADP+) [Haemonchus contortus, Teladorsagia circumcincta]
Metals and ions: Ca2+ (0.5 mM Ca+ used in assay conditions) [Haemonchus contortus, Teladorsagia circumcincta]
KM: 0.4 mM for L-lysine (enzyme from L3 larva, at pH 7.0, temperature not specified in the publication) [Haemonchus contortus]; 0.5 mM for L-lysine (enzyme from L3 larva, at pH 7.0, temperature not specified in the publication) [Teladorsagia circumcincta]; 0.7 mM for L-lysine (enzyme from adult, at pH 7.0, temperature not specified in the publication) [Haemonchus contortus]; 0.9 mM for L-lysine (enzyme from adult, at pH 7.0, temperature not specified in the publication) [Teladorsagia circumcincta]
Source tissue: adult [Haemonchus contortus, Teladorsagia circumcincta]; larva [Haemonchus contortus, Teladorsagia circumcincta]
pH optimum: 7 [Haemonchus contortus, Teladorsagia circumcincta]
Names used: LKR [Haemonchus contortus, Teladorsagia circumcincta]; lysine ketoglutarate reductase [Haemonchus contortus, Teladorsagia circumcincta]

Schmidt, D.; Rizzi, V.; Gaziola, S.A.; Medici, L.O.; Vincze, E.; Kozak, M.; Lea, P.J.; Azevedo, R.A. Lysine metabolism in antisense C-hordein barley grains (2015), Plant Physiol. Biochem., 87, 73-83 .
Organisms: Hordeum vulgare
Protein: cv. Golden Promise
Natural substrates and products: L-lysine + 2-oxoglutarate + NADPH + H+ -> N6-(L-1,3-dicarboxypropyl)-L-lysine + NADP+ + H2O
Cofactors: NADPH
Activators (+): C-hordein suppression alters the enzyme activity differentially in different developmental stages, the extent varies among the transgenic lines, overview
Inhibitors (-): C-hordein suppression alters the enzyme activity differentially in different developmental stages, the extent varies among the transgenic lines., overview
Specific activity: 0.00039 µmol/min/mg (enzyme from grain at late milk stage, pH 7.4, 30°C)
Function: metabolism (the enzyme is involved in L-lysine degradation)
Expression: C-hordein suppression alters the enzyme activity differentially in different developmental stages, the extent varies among the transgenic lines, overview
Source tissue: seed (grain, spikes, at different developmental stages: early milk, late milk, and soft dough. The enzyme exhibits the highest activity at the late milk stage)
pH optimum: 7.4 (assay at)
Temperature optimum: 30 °C (assay at)
Purification: native enzyme partially through ammonium sulfate fractionation and desalting gel filtration
Names used: LKR; lysine alpha-ketoglutarate reductase

Arruda, P.; Barreto, P. Lysine catabolism through the saccharopine pathway enzymes and intermediates involved in plant responses to abiotic and biotic stress (2020), Front. Plant Sci., 11, 587 .
Organisms: Arabidopsis thaliana, Brassica napus, Homo sapiens, Oryza sativa, Zea mays
Protein: LKR/SDH (Q9SMZ4) [Arabidopsis thaliana]; Q9FVF4 [Brassica napus]; AASS (Q9UDR5) [Homo sapiens]; A0A0K0K9B1 [Oryza sativa]; A0A3L6FCN0 [Zea mays]
Natural substrates and products: N6-(L-1,3-dicarboxypropyl)-L-lysine + NADP+ + H2O <=> L-lysine + 2-oxoglutarate + NADPH + H+ (reaction of the LKR domain) [Zea mays, Oryza sativa, Brassica napus, Arabidopsis thaliana, Homo sapiens]
Substrates and products: the bifunctional enzyme lysine-ketoglutarate reductase/saccharopine dehydrogenase (LKR/SDH) comprises a LKR domain, which condenses lysine and 2-oxoglutarate into saccharopine, and the SDH domain, that hydrolyzes saccharopine to form glutamate and alpha-aminoadipate semialdehyde, the latter of which is oxidized to alpha-aminoadipate by aminoadipate semialdehyde dehydrogenase (AASADH) [Zea mays, Oryza sativa, Brassica napus, Arabidopsis thaliana, Homo sapiens]
Cofactors: the LKR domain uses NADP(H) as a cofactor [Zea mays, Oryza sativa, Brassica napus, Arabidopsis thaliana, Homo sapiens]; NADP+ [Zea mays, Oryza sativa, Brassica napus, Arabidopsis thaliana, Homo sapiens]; NADPH [Zea mays, Oryza sativa, Brassica napus, Arabidopsis thaliana, Homo sapiens]
Metals and ions: Ca2+ (activates the LKR domain activity) [Zea mays, Oryza sativa]; Mg2+ (activates the LKR domain activity) [Zea mays, Oryza sativa]
Activators (+): in immature maize endosperm, the enzymatic activity of the LKR domain is activated by Ca2+, Mg2+, high salt, and osmolytes [Zea mays]; in immature rice endosperm, the enzymatic activity of the LKR domain is activated by Ca2+, Mg2+, high salt, and osmolytes [Oryza sativa]
Function: evolution (the enzyme domains and activities LKR and SDH belong to a single about 120 kDa bifunctional polypeptide) [Homo sapiens]; evolution (the enzyme domains and activities LKR and SDH belong to a single about 120 kDa bifunctional polypeptide. In most plants, the enzyme is encoded by a single gene) [Zea mays, Oryza sativa, Brassica napus, Arabidopsis thaliana]; malfunction (immature endosperms of high-lysine maize mutants, in addition to the bifunctional LKR/SDH polypeptide, also present a small proportion of an active monofunctional SDH) [Zea mays, Oryza sativa]; metabolism (the central enzymes of the saccharopine pathway (SACPATH) catalyze a transamination-like reaction involving the enzymes lysine-ketoglutarate reductase/saccharopine dehydrogenase (LKR/SDH) and the enzyme alpha-aminoadipate semialdehyde dehydrogenase (AASADH). SACPATH involves the conversion of lysine into alpha-aminoadipate by three enzymatic reactions catalyzed by the bifunctional enzyme LKR/SDH and AASADH. The LKR domain condenses lysine and alpha-ketoglutarate into saccharopine, and the SDH domain hydrolyzes saccharopine to form glutamate and alpha-aminoadipate semialdehyde, the latter of which is oxidized to alpha-aminoadipate by AASADH. The LKR domain condenses L-lysine and 2-oxoglutarate into saccharopine using NADPH as a cofactor) [Homo sapiens]; metabolism (the central enzymes of the saccharopine pathway (SACPATH) catalyze a transamination-like reaction involving the enzymes lysine-ketoglutarate reductase/saccharopine dehydrogenase (LKR/SDH) and the enzyme alpha-aminoadipate semialdehyde dehydrogenase (AASADH). SACPATH involves the conversion of lysine into alpha-aminoadipate by three enzymatic reactions catalyzed by the bifunctional enzyme LKR/SDH and AASADH. The LKR domain condenses lysine and alpha-ketoglutarate into saccharopine, and the SDH domain hydrolyzes saccharopine to form glutamate and alpha-aminoadipate semialdehyde, the latter of which is oxidized to alpha-aminoadipate by AASADH. The LKR domain condenses L-lysine and 2-oxoglutarate into saccharopine using NADPH as a cofactor. Stress-induced protein hydrolysis results in increased free lysine levels. Increased lysine pool can also result from the induction of the aspartate (AK) pathway for lysine biosynthesis) [Zea mays, Oryza sativa, Brassica napus, Arabidopsis thaliana]; physiological function (involvement of the SACPATH pathway in plant responses to abiotic and biotic stresses, overview. The induction of LKR activity by phosphorylation in a lysine-dependent manner implies that this enzyme is quickly activated to produce saccharopine once lysine levels start rising. The immediate increase in LKR activity stimulates increases in SDH activity, as the two activities occur within the same polypeptide. The immediate consequence of these two reaction steps is the increase in the concentration of alpha-aminoadipate semialdehyde, which would require an increase in AASADH and perhaps P5CR activities to maintain alpha-aminoadipate semialdehyde concentrations below toxic levels) [Zea mays, Oryza sativa, Brassica napus, Arabidopsis thaliana]
Expression: up-regulated (the enzymes LKR/SDH and AASADH are co-upregulated at the transcriptional level by exogenously applied lysine in plants, animals, and bacteria) [Zea mays, Oryza sativa, Arabidopsis thaliana, Homo sapiens]; up-regulated (the enzymes LKR/SDH and AASADH are co-upregulated at the transcriptional level by exogenously applied lysine in plants, animals, and bacteria. Hyperosmotic treatment of rapeseed leaf disks induces an increase in LKR/SDH transcript abundance and enzymatic activity, which correlates with decreased levels of free lysine and increased levels of pipecolate. The LKR/SDH activity and pipecolate concentration decrease with the return of the leaf disks to hypoosmotic conditions) [Brassica napus]
Localisation: cytosol [Zea mays, Oryza sativa, Brassica napus, Arabidopsis thaliana]; mitochondrial matrix [Homo sapiens]; in contrast to the plant enzyme, the animal LKR/SDH is located in the mitochondria matrix [Oryza sativa, Brassica napus, Homo sapiens]; in contrast to the plant enzyme, the animal LKR/SDH is located in the mitochondria matrix. In Arabidopsis, a monofunctional SDH probably produced from the same gene encoding the bifunctional enzyme is located in the mitochondria [Arabidopsis thaliana]; in contrast to the plant enzyme, the animal LKR/SDH is located in the mitochondria matrix. The bifunctional LKR/SDH, at least in immature maize endosperm, is located in the cytosol, but a monofunctional SDH has been found that targets the mitochondria [Zea mays]
Source tissue: endosperm [Zea mays, Oryza sativa, Arabidopsis thaliana]; leaf [Brassica napus]
Post-translational modification: phosphoprotein (the LKR domain but not the SDH domain is also activated by phosphorylation in a lysine-dependent manner) [Zea mays, Oryza sativa, Brassica napus, Arabidopsis thaliana]
Subunits: the enzyme domains and activities LKR and SDH belong to a single about 120 kDa bifunctional polypeptide [Homo sapiens]; the enzyme domains and activities LKR and SDH belong to a single about 120 kDa bifunctional polypeptide. In plants, the LKR and SDH domains of the bifunctional polypeptide are separated from each other by an about 130 amino acid interdomain [Zea mays, Oryza sativa, Brassica napus, Arabidopsis thaliana]
Cloning: gene LKR/SDH, transcriptomic profiling of Arabidopsis thaliana under biotic and abiotic stresses. In Arabidopsis, a monofunctional SDH probably produced from the same gene encoding the bifunctional enzyme localizes in the mitochondria [Arabidopsis thaliana]
Names used: AasS [Homo sapiens]; LKR [Zea mays, Oryza sativa, Brassica napus, Arabidopsis thaliana, Homo sapiens]; LKR/SDH [Zea mays, Oryza sativa, Brassica napus, Arabidopsis thaliana, Homo sapiens]; lysine-ketoglutarate reductase [Zea mays, Oryza sativa, Brassica napus, Arabidopsis thaliana, Homo sapiens]; lysine-ketoglutarate reductase/saccharopine dehydrogenase [Zea mays, Oryza sativa, Brassica napus, Arabidopsis thaliana, Homo sapiens]